smo (ZFIN:ZDB-GENE-980526-89)
Organism: Danio rerio
Type: Gene Ontology causal activity model

Annotated activities:
- smo acts causally upstream of or within neural crest cell differentiation [mutant phenotype: PMID 16502420]
- smo acts causally upstream of or within axon guidance [mutant phenotype: PMID 19846707]
- smo acts causally upstream of or within cardioblast differentiation [mutant phenotype: PMID 18842815]
- smo acts causally upstream of or within oligodendrocyte development [mutant phenotype: PMID 12167410]
- smo acts causally upstream of or within cardiac ventricle development [mutant phenotype: PMID 21558385]
- smo acts causally upstream of or within skeletal muscle fiber development [mutant phenotype: PMID 21147088]
- smo acts causally upstream of or within positive regulation of smoothened signaling pathway [mutant phenotype: PMID 21659505]
- smo acts causally upstream of or within smooth muscle tissue development [mutant phenotype: PMID 21558385]
- smo acts causally upstream of or within otolith morphogenesis [mutant phenotype: PMID 17574823]
- smo acts causally upstream of or within muscle organ development [mutant phenotype: PMID 17046741]
- smo acts causally upstream of or within arterial endothelial cell fate commitment [mutant phenotype: PMID 20193674]
- smo acts causally upstream of or within somite development [mutant phenotype: PMID 28777795]
- smo acts causally upstream of or within forebrain development [mutant phenotype: PMID 15533825]
- smo acts causally upstream of or within diencephalon development [genetic interaction: PMID 18358464]
- smo acts causally upstream of or within swim bladder morphogenesis [mutant phenotype: PMID 19422819]
- smo acts causally upstream of or within hindbrain development [mutant phenotype: PMID 15281067]
- smo acts causally upstream of or within telencephalon development [mutant phenotype: PMID 11239427]
- smo acts causally upstream of or within embryonic pattern specification [mutant phenotype: PMID 12889061]
- smo acts causally upstream of or within receptor clustering (part of smoothened signaling pathway); occurs in cilium [mutant phenotype: PMID 19464178]
- smo acts causally upstream of or within neuron fate commitment [mutant phenotype: PMID 16502420]
- smo acts causally upstream of or within embryonic viscerocranium morphogenesis [mutant phenotype: PMID 16481351]
- smo acts causally upstream of or within endocrine pancreas development [mutant phenotype: PMID 11900460]
- smo acts causally upstream of or within endocardial cell differentiation [mutant phenotype: PMID 22119054]
- smo acts causally upstream of or within cartilage development [mutant phenotype: PMID 16481351]
- smo acts causally upstream of or within cerebellum morphogenesis [mutant phenotype: PMID 18423594]
- smo acts causally upstream of or within myofibril assembly [mutant phenotype: PMID 15572133]
- smo acts causally upstream of or within central nervous system development [mutant phenotype: PMID 20806318]
- smo acts causally upstream of or within embryonic digestive tract morphogenesis [mutant phenotype: PMID 19123126]
- smo acts causally upstream of or within epithelial tube formation [mutant phenotype: PMID 24504339]
- smo acts causally upstream of or within glial cell development [mutant phenotype: PMID 20806318]
- smo acts causally upstream of or within vasculogenesis [mutant phenotype: PMID 18377889]
- smo acts causally upstream of or within nervous system development [mutant phenotype: PMID 13129844]
- smo acts causally upstream of or within commissural neuron axon guidance [mutant phenotype: PMID 11566855]
- smo acts causally upstream of or within exocrine pancreas development [mutant phenotype: PMID 16490192]
- smo acts causally upstream of or within embryonic neurocranium morphogenesis [mutant phenotype: PMID 16049113]
- smo acts causally upstream of or within swim bladder development [mutant phenotype: PMID 21479192]
- smo acts causally upstream of or within habenula development [mutant phenotype: PMID 27387288]
- smo acts causally upstream of or within heart looping [mutant phenotype: PMID 21558385]
- smo acts causally upstream of or within pancreas development [mutant phenotype: PMID 16055112]
- smo acts causally upstream of or within inner ear development [mutant phenotype: PMID 12588855]
- smo acts causally upstream of or within somatic motor neuron differentiation [mutant phenotype: PMID 11493557]
- smo acts causally upstream of or within striated muscle cell development [mutant phenotype: PMID 10769242]
- smo acts causally upstream of or within angioblast cell migration from lateral mesoderm to midline [mutant phenotype: PMID 20193674]
- smo acts causally upstream of or within caudal fin morphogenesis [mutant phenotype: PMID 17597528]
- smo acts causally upstream of or within neural plate morphogenesis [mutant phenotype: PMID 16502420]
- smo acts causally upstream of or within dorsal aorta morphogenesis [mutant phenotype: PMID 20193674]
- smo acts causally upstream of or within inner ear morphogenesis [mutant phenotype: PMID 17574823]
- smo acts causally upstream of or within semicircular canal morphogenesis [mutant phenotype: PMID 17574823]
- smo acts causally upstream of or within embryonic camera-type eye development [direct assay: PMID 15857917]
- smo acts causally upstream of or within retina development in camera-type eye [mutant phenotype: PMID 12538521]
- smo acts causally upstream of or within endocrine system development [mutant phenotype: PMID 15728669]
- smo acts causally upstream of or within neural plate pattern specification [mutant phenotype: PMID 11566855]
- smo acts causally upstream of or within floor plate formation [genetic interaction: PMID 12508225]
- smo acts causally upstream of or within anterior/posterior pattern specification [mutant phenotype: PMID 12588855]
- smo acts causally upstream of or within spinal cord motor neuron cell fate specification [mutant phenotype: PMID 12167410]
- smo acts causally upstream of or within smoothened signaling pathway [mutant phenotype: PMID 11493557]
- smo acts causally upstream of or within spinal cord motor neuron differentiation [mutant phenotype: PMID 23707737]
- smo acts causally upstream of or within muscle cell fate commitment [mutant phenotype: PMID 15464578]
- smo acts causally upstream of or within neuron differentiation [mutant phenotype: PMID 18060804]
- smo acts causally upstream of or within forebrain dorsal/ventral pattern formation [mutant phenotype: PMID 11566855]
- smo acts causally upstream of or within adenohypophysis development [mutant phenotype: PMID 11566855]
- smo acts causally upstream of or within retinal ganglion cell axon guidance [mutant phenotype: PMID 20806318]
- smo has oxysterol binding [direct assay: PMID 24171105]
Other statements:
- smo (located in cilium) [direct assay: PMID 27113758]